Role of TRP Channels in the Regulation of the Endosomal Pathway
Role of TRP Channels in the Regulation of the Endosomal Pathway. Ken Abe, et al. Physiology (Bethesda). ;26(1):14-22. PMC3408074, F2

TRPML1 is predicted to have six transmembrane domains with the N- and C- terminus tails oriented toward the cytosol. The first luminal loop is highly N-glycosilated and undergoes proteolytic cleavage in lysosomes (). The N-terminus tail (left box) contains a dileucine sorting motif that directly interacts with clathrin adaptors AP1 and AP3 (yellow circles), a stretch of polar and hydrophobic aminoacids that binds ALG-2 in a Ca2+-dependent manner (green circles), and a poly-basic domain predicted to participate in the binding to PI(3,5)P2 (red letters). The C-terminus tail includes two serine residues phosphorylated by PKA (dark blue circles with white letters) (), three cysteines that undergo palmitoylation (purple circles), and a dileucine sorting sequence that regulates AP2-dependent internalization from the plasma membrane (yellow circles).
